Organism: Mus musculus
Source: PhosphoSitePlus regulatory sites

Modified sites with a known effect (7):
- Y367 phosphorylation: SEHAQDTyLVLDKWL | function: molecular association, regulation | process: carcinogenesis, induced; apoptosis, altered; cell differentiation, altered; cell growth, induced; cell growth, altered | protein binding: PLCG1 (induced) | note: activates Stat5 | PMID 11806992; 15953601; 16380376; 20028972; 27998978; 7541671; 8521813
- Y425 phosphorylation: TSPSSFEyTILDPSS | function: molecular association, regulation | protein binding: CISH (induced) | PMID 28038963
- Y453 phosphorylation: PTPPHLKyLYLVVSD | function: molecular association, regulation; receptor internalization, altered | protein binding: PIK3R2 (induced); PIK3R1 (induced) | note: required for optimal PIK3R1/2 binding | PMID 19336760
- Y455 phosphorylation: PPHLKYLyLVVSDSG | function: molecular association, regulation; receptor internalization, altered | protein binding: PIK3R2 (induced); PIK3R1 (induced) | note: required for optimal PIK3R1/2 binding | PMID 19336760
- Y484 phosphorylation: GDSSDGPySHPYENS | process: carcinogenesis, induced; cell growth, induced | note: STAT5 acivation | PMID 27998978
- Y488 phosphorylation: DGPYSHPyENSLVPD | process: carcinogenesis, induced; cell growth, induced | note: STAT5 acivation | PMID 27998978
- Y503 phosphorylation: SEPLHPGyVACS___ | function: molecular association, regulation; receptor internalization, altered | process: apoptosis, altered; signaling pathway regulation | protein binding: PLCG1 (induced); PIK3R2 (induced); PIK3R1 (induced) | note: activates PI3K/Akt pathway in signaling by myeloproliferative disorder-associated Jak2 V617 mutant | PMID 15953601; 16380376; 19336760; 21255641

Protein: Epor (erythropoietin receptor)
Protein type: Membrane protein, integral; Receptor, cytokine
UniProt: P14753
